A pathway in Arabidopsis thaliana.

Interactions:
- FT -> AP1
- AP1 -> AP2
- AP1 -> FDP (BZIP27)
- AP1 -| FD
- AP1 -| TEM2 (RAV2)
- AP1 -| TEM1
- AP1 <-> LFY
- AP1 -| TFL1
- AP1 -| SPL9
- AP1 -> AP3
- AP1 -| SOC1 (AGL20)
- AP1 -| SVP
- AP1 -> SEP3
- AP1 -| AGL24
- FD -> AP1
- LFY -> AP3
- SPL9 -> AP1
- SOC1 (AGL20) -| SEP3
- SVP -| SEP3
- AGL24 -| SEP3
- TOE1 (RAP2.7) -| AP1; AP1 -| TOE1 (RAP2.7)
- TOE3 -| AP1; AP1 -| TOE3
- SNZ -| AP1; AP1 -| SNZ

Genes and proteins (18): TOE3, AP3, TFL1, BZIP27, TEM1, AGL20, SPL9, SEP3, LFY, FD, SVP, FT, RAP2.7, RAV2, AP1, AGL24, AP2, SNZ

Pathway name: Flower development: initiation
Organism: Arabidopsis thaliana. WikiPathways WP2108.
Classified as: signaling pathway pertinent to development; signaling pathway

Pathway that lists the genes involved in the initiation of flower development.

References:
- Kaufmann K et al. (2010) Orchestration of floral initiation by APETALA1. Science. PMID 20360106